ModelSEED model template for human. Each reaction is followed by the functional roles that bring it into a model.

H2O + NADP + Lysopine <=> NADPH + Pyruvate + L-Lysine + H+ (rxn00314; conditional)
H2O + O2 + L-Lysine <=> NH3 + H2O2 + 2-Oxo-6-aminocaproate (rxn00310; conditional)
  requires: L-lysine oxidase (EC 1.4.3.14)
H2O + 2-Oxo-6-acetamidocaproate <=> Acetate + 2-Oxo-6-aminocaproate (rxn02915; conditional)
H2O + N6-Acetyl-L-lysine <=> Acetate + L-Lysine (rxn00318; conditional)
NADPH + O2 + L-Lysine <=> H2O + NADP + N6-Hydroxy-L-lysine (rxn00311; conditional)
Acetyl-CoA + N6-Hydroxy-L-lysine <=> CoA + N6-Acetyl-N6-hydroxylysine (rxn02266; conditional)
H2O + NAD + Saccharopine <=> NADH + 2-Oxoglutarate + L-Lysine + H+ (rxn00510; conditional)
  requires: Saccharopine dehydrogenase [NAD+, L-lysine-forming] (EC 1.5.1.7)
O2 + L-Lysine => H2O + CO2 + 5-Aminopentanamide (rxn00312; conditional)
  requires: Lysine 2-monooxygenase (EC 1.13.12.2)
H2O + 5-Aminopentanamide => NH3 + 5-Aminopentanoate (rxn01630; conditional)
  requires: 5-aminopentanamidase (EC 3.5.1.30)
2-Oxoglutarate + 5-Aminopentanoate <=> L-Glutamate + 5-Oxopentanoate (rxn01631; conditional)
H2O + NAD + 5-Oxopentanoate => NADH + 2 H+ + Glutarate (rxn01729; conditional)
  requires: Glutarate-semialdehyde dehydrogenase (EC 1.2.1.20)
ATP + CoA + Glutarate <=> ADP + Phosphate + Glutaryl-CoA (rxn01730; conditional)
  requires: glutarate---CoA ligase (EC 6.2.1.6)
H2O + NADP + Saccharopine <=> NADPH + 2-Oxoglutarate + L-Lysine + H+ (rxn00511; conditional)
  requires: Lysine ketoglutarate reductase (EC 1.5.1.8) (LOR) (LKR)
Acetyl-CoA + L-Lysine <=> CoA + H+ + N6-Acetyl-L-lysine (rxn00316; conditional)
2-Oxoglutarate + N6-Acetyl-L-lysine <=> L-Glutamate + 2-Oxo-6-acetamidocaproate (rxn02830; conditional)
  requires: N6-acetyl-beta-lysine transaminase (EC 2.6.1.65)
NADH + CO2 + H+ + 5-Acetamidopentanoate <=> H2O + NAD + 2-Oxo-6-acetamidocaproate (rxn02893; gapfilling)
H2O + 5-Acetamidopentanoate <=> Acetate + 5-Aminopentanoate (rxn01632; conditional)
NAD + (S)-3-Hydroxybutyryl-CoA <=> NADH + H+ + Acetoacetyl-CoA (rxn01451; conditional)
  requires: (Enoyl-CoA hydratase [isoleucine degradation] (EC 4.2.1.17) AND 3-hydroxyacyl-CoA dehydrogenase (EC 1.1.1.35)) OR 3-hydroxyacyl-CoA dehydrogenase (EC 1.1.1.35)
Butyryl-CoA + Acetoacetate <=> Butyrate + Acetoacetyl-CoA (rxn00994; conditional)
  requires: Butyrate-acetoacetate CoA-transferase subunit A (EC 2.8.3.9) OR Butyrate-acetoacetate CoA-transferase subunit B (EC 2.8.3.9)
H2O + NAD + Saccharopine <=> NADH + L-Glutamate + H+ + Allysine (rxn01662; conditional)
  requires: Saccharopine dehydrogenase (EC 1.5.1.9) OR saccharopine dehydrogenase (NAD+, L-glutamate-forming) (EC 1.5.1.9)
H2O + NAD + Allysine => NADH + 2 H+ + L-2-Aminoadipate (rxn02226; conditional)
  requires: L-aminoadipate-semialdehyde dehydrogenase small subunit (EC 1.2.1.31) OR L-aminoadipate-semialdehyde dehydrogenase large subunit (EC 1.2.1.31) OR L-aminoadipate-semialdehyde dehydrogenase (EC 1.2.1.31)
2-Oxoglutarate + L-2-Aminoadipate <=> L-Glutamate + 2-Oxoadipate (rxn01423; conditional)
  requires: Alpha-aminoadipate aminotransferase (EC 2.6.1.39)
H2O + NADP + Saccharopine <=> NADPH + L-Glutamate + H+ + Allysine (rxn01663; conditional)
  requires: Saccharopine dehydrogenase [NADP , L-glutamate-forming] (EC 1.5.1.10) OR saccharopine dehydrogenase (NADP+, L-glutamate-forming) (EC 1.5.1.10)
H2O + NADP + Allysine => NADPH + 2 H+ + L-2-Aminoadipate (rxn02227; conditional)
  requires: L-aminoadipate-semialdehyde dehydrogenase small subunit (EC 1.2.1.31) OR L-aminoadipate-semialdehyde dehydrogenase large subunit (EC 1.2.1.31) OR L-aminoadipate-semialdehyde dehydrogenase (EC 1.2.1.31)
L-3-Aminobutyryl-CoA <=> NH3 + Crotonyl-CoA (rxn02170; conditional)
NADH + H+ + Crotonyl-CoA => NAD + Butyryl-CoA (rxn00868; conditional)
  requires: Acyl-CoA dehydrogenase, short-chain specific (EC 1.3.99.2) OR Butyryl-CoA dehydrogenase (EC 1.3.99.2)
H2O + NAD + 4-Trimethylammoniobutanal <=> NADH + 2 H+ + gamma-butyrobetaine (rxn02350; conditional)
O2 + 2-Oxoglutarate + gamma-butyrobetaine <=> CO2 + Succinate + Carnitine (rxn01727; conditional)
Glycine + 4-Trimethylammoniobutanal <=> 3-Hydroxy-N6,N6,N6-trimethyl-L-lysine (rxn02351; conditional)
GTP + 5-Hydroxylysine <=> GDP + 5-Phosphonooxy-L-lysine (rxn02422; conditional)
UDP-galactose + 5-Hydroxylysine <=> UDP + H+ + Procollagen 5-(D-galactosyl)-L-lysine (rxn02423; conditional)
S-Adenosyl-L-methionine + Protein lysine <=> S-Adenosyl-homocysteine + H+ + Protein N6-methyl-L-lysine (rxn06515; conditional)
S-Adenosyl-L-methionine + Protein N6-methyl-L-lysine <=> S-Adenosyl-homocysteine + H+ + Protein N6,N6-dimethyl-L-lysine (rxn06804; conditional)
S-Adenosyl-L-methionine + Protein N6,N6-dimethyl-L-lysine <=> S-Adenosyl-homocysteine + H+ + Protein N6,N6,N6-trimethyl-L-lysine (rxn06805; conditional)
L-Lysine <=> D-Lysine (rxn00320; conditional)
  requires: arginine racemase (EC 5.1.1.9)
D-Lysine <=> 2,5-Diaminohexanoate (rxn02045; conditional)
H2O + NAD + 2,5-Diaminohexanoate <=> NADH + NH3 + H+ + 2-Amino-5-oxohexanoate (rxn03204; conditional)
H2O + NADP + 2,5-Diaminohexanoate <=> NADPH + NH3 + H+ + 2-Amino-5-oxohexanoate (rxn03205; conditional)
L-Lysine <=> L-beta-Lysine (rxn00321; conditional)
  requires: Lysine 2,3-aminomutase (EC 5.4.3.2)
L-beta-Lysine <=> (3S,5S)-3,5-Diaminocaproate (rxn02344; conditional)
  requires: L-beta-lysine 5,6-aminomutase beta subunit (EC 5.4.3.3) OR L-beta-lysine 5,6-aminomutase alpha subunit (EC 5.4.3.3)
H2O + NAD + (3S,5S)-3,5-Diaminocaproate <=> NADH + NH3 + H+ + (S)-5-Amino-3-oxohexanoate (rxn02403; conditional)
L-Lysine + H+ => CO2 + Cadaverine (rxn00322; conditional)
  requires: Arginine decarboxylase (EC 4.1.1.19) OR Lysine decarboxylase, inducible (EC 4.1.1.18) OR Lysine decarboxylase 2, constitutive (EC 4.1.1.18)
L-Lysine + Acetylphosphate <=> Phosphate + H+ + N6-Acetyl-L-lysine (rxn01186; conditional)
O2 + L-Pipecolate => H2O2 + H+ + delta1-Piperideine-6-L-carboxylate (rxn01580; conditional)
  requires: L-pipecolate oxidase (1.5.3.7)
FAD + L-Pipecolate <=> H+ + delta1-Piperideine-6-L-carboxylate + FADH2 (rxn01581; conditional)
  requires: L-pipecolate dehydrogenase (EC 1.5.99.3)
O2 + 2-Oxoglutarate + N6,N6,N6-Trimethyl-L-lysine <=> CO2 + Succinate + 3-Hydroxy-N6,N6,N6-trimethyl-L-lysine (rxn02469; conditional)
  requires: trimethyllysine dioxygenase (EC 1.14.11.8)
D-Lysine + 2-Oxo acid <=> 2-Oxo-6-aminocaproate + D-Amino acid (rxn11968; conditional)
  requires: D-amino-acid transaminase (EC 2.6.1.21)
O2 + 2-Oxoglutarate + gamma-butyrobetaine => CO2 + Succinate + D-Carnitine (rxn15330; gapfilling)
NADPH + H+ + Crotonyl-CoA => NADP + Butyryl-CoA (rxn16586; gapfilling)

These steps belong to the pathway Lysine degradation.